Compound: 5-Methylmaleylacetate
KEGG compound C18306

Properties:
  Formula: C7H8O5
  Exact mass: 172.0372
  Mol weight: 172.14

Reactions:
  2-Chloro-5-methylmaleylacetate + NADH + H+ <=> 5-Methylmaleylacetate + NAD+ + Hydrochloric acid (R09223, EC 1.3.1.32)
  5-Methylmaleylacetate + NADH + H+ <=> 2-Methyl-3-oxoadipate + NAD+ (R09224, EC 1.3.1.32)

Pathways:
  Toluene degradation (map00623)
  Microbial metabolism in diverse environments (map01120)

Cross-references:
  PubChem: 103061488
  ChEBI: 81657
